BTAF1 (B-TFIID TATA-box binding protein associated factor 1)
Homo sapiens, OmniPath curated transcription factor targets

Targets, with the resources that list them (2):
- TBP (TATA-box binding protein): CollecTRI, TRRUST; PMID 14988402, 15509807, 16858867, 20627952
- DR1 (down-regulator of transcription 1): CollecTRI, TRRUST; PMID 20627952
